MTMR3 (Homo sapiens): relations recorded in Comparative Toxicogenomics Database
This database curates links between chemicals and genes. Its gene-to-gene pairs are inferred by rule, often only because both genes are linked to the same chemical, so the cited papers may not show a direct effect.

MTMR3 has its expression controlled by NOG [PMID 27188386].
MTMR3 is affected by 2-methylcholine [PMID 21179406]; FR900359 [PMID 37730182]; N(alpha)-methyl-L-tryptophan [PMID 31054353]; aflatoxin B1 [PMID 27153756]; all-trans-retinoic acid [PMID 33167477]; atrazine [PMID 22378314]; benzo[a]pyrene [PMID 27901495]; benzo[a]pyrene diol epoxide I [PMID 19150397]; bisphenol A [PMID 29275510, 30816183, 31601247, 32528016, 33221593, 34947998]; caffeine [PMID 35688186]; dorsomorphin [PMID 27188386]; doxorubicin [PMID 29803840]; fulvestrant [PMID 31601247]; ozone [PMID 35430440]; paracetamol [PMID 29067470, 33387578]; sodium arsenite [PMID 34032870]; sunitinib [PMID 31533062]; urethane [PMID 28818685]; valproic acid [PMID 23179753, 24935251, 25979313, 26272509, 27188386, 29154799].